Pathway figure: Hypothesized effects of ketones on metabolic blocks induced by AB1–42 and MPP+
Paper: d-β-Hydroxybutyrate protects neurons in models of Alzheimer's and Parkinson's disease. Yoshihiro Kashiwaya, et al. Proc Natl Acad Sci U S A. 2000 May 9;97(10):5440-5444. PMC25847, F4

Caption: The hypothesized effects of ketones on metabolic blocks induced by Aβ1–42 and MPP+. Usually brain entirely depends for energy on the mitochondrial metabolism of pyruvate produced from glucose by the glycolytic pathway. Aβ1–42 is reported to stimulate the phosphorylation of the E1a subunit of PDH by glycogen synthase kinase 3β (). Phosphorylation of PDH blocks the conversion of pyruvate to acetyl CoA, which is required to fuel the TCA cycle, which provides mitochondrial NADH needed to power electron transport. Ketones provide the only alternative source of acetyl CoA for brain during inhibition of the PDH multienzyme complex. In so doing, ketone bodies not only increase mitochondrial acetyl CoA, citrate, and the first 1/3 of TCA cycle metabolites but also reduce the free mitochondrial NAD couple and oxidize the mitochondrial coenyzme Q couple, causing an increase in the ΔG of ATP hydrolysis (). The oxidation of the coenzyme Q couple by ketones would tend to decrease the major source of mitochondrial reactive oxygen species, the semiquinone form of coenzyme Q (), while at the same time relieving product inhibition of NADH dehydrogenase (EC 1.6.5.3), accounting for the ability of ketones to decrease MPP+ toxicity.
